DDX18: innate immunity interactions
Curated in InnateDB. Organism: Homo sapiens.

APP physically associates with DDX18 (physical association). protein array, PMID 21832049
RNF2 (RING1B) physically associates with DDX18 (physical association). anti bait coimmunoprecipitation, epithelial cell, prostate gland, PMID 24457600
SUZ12 physically associates with DDX18 (physical association). anti bait coimmunoprecipitation, epithelial cell, prostate gland, PMID 24457600